# Kcnip3-Kcnd2 complex
Organism: Rattus norvegicus
Source: CORUM 5.0

Subunits:
1. Kcnd2
2. Kcnip3